TRAF4: pathway-derived functional interactions
Reactome functional interaction network. Organism: Homo sapiens.

TRAF4 is acted on by [expression control] BCL3, EP300, NFKB1, ZBTB7A.